# 8-O-methyldihydrosterigmatocystin,[reduced NADPH---hemoprotein reductase]:oxygen oxidoreductase (aflatoxin-B forming)
KEGG reaction R10320

Equation:
Dihydro-O-methylsterigmatocystin + 2 [Reduced NADPH---hemoprotein reductase] + 2 Oxygen <=> Aflatoxin B2 + 2 [Oxidized NADPH---hemoprotein reductase] + H2O + Methanol + CO2

Compounds:
H2O (C00001, H2O)
Oxygen (C00007, O2)
CO2 (C00011, CO2)
Methanol (C00132, CH4O)
[Reduced NADPH---hemoprotein reductase] (C03024)
[Oxidized NADPH---hemoprotein reductase] (C03161)
Dihydro-O-methylsterigmatocystin (C03944, C19H16O6)
Aflatoxin B2 (C16753, C17H14O6)

Substrate-product pairs:
Dihydro-O-methylsterigmatocystin / Aflatoxin B2 (RC03113)

Pathways:
Aflatoxin biosynthesis (map00254)
Metabolic pathways (map01100)
Biosynthesis of secondary metabolites (map01110)

Enzymes:
aflatoxin B synthase (EC 1.14.14.117)
Transferred to 1.14.14.117 (EC 1.14.13.175)

Orthologs:
aflatoxin B synthase (ORDA, CYP64A, K17651)

Cross-references:
RHEA: 35766
